HBB: innate immunity interactions
Curated in InnateDB. Organism: Homo sapiens.

ASH1L interacts with HBB (physical association; HBB dna). chromatin immunoprecipitation assay, erythroid progenitor cell, peripheral blood, PMID 27434206
Complex of 103 interactors (physical association). anti bait coimmunoprecipitation, peripheral blood, PMID 22278372